A human gene variant entry

Variations
  amplification; ClinVar: 59680 59682; dbVar: nsv532206 nsv532208

Networks
  ERK signaling (cancer) (nt06210)
  PI3K signaling (cancer) (nt06214)
  Calcium signaling (cancer) (nt06220)
  Bladder cancer (nt06265)
  Glioma (nt06273)
  MAPK signaling (nt06526)
  Calcium signaling (nt06528)
  PI3K signaling (nt06530)

Diseases
  Non-small cell lung cancer (H00014)
  Bladder cancer (H00022)
  Glioma (H00042)

The variant described above: EGFR amplification
KEGG variant 1956v1, Homo sapiens
Type: Gain of function
Gene: EGFR  epidermal growth factor receptor isoform a precursor

References
  Miller JJ and Wen PY. Emerging targeted therapies for glioma. Expert Opin Emerg Drugs 21:441-452 (2016) doi:10.1080/14728214.2016.1257609
  Szerlip NJ et al. Intratumoral heterogeneity of receptor tyrosine kinases EGFR and PDGFRA amplification in glioblastoma defines subpopulations with distinct growth factor response. Proc Natl Acad Sci U S A 109:3041-6 (2012) doi:10.1073/pnas.1114033109
  Sugano K and Kakizoe T. Genetic alterations in bladder cancer and their clinical applications in molecular tumor staging. Nat Clin Pract Urol 3:642-52 (2006) doi:10.1038/ncpuro0649
  Wolff EM et al. Mechanisms of Disease: genetic and epigenetic alterations that drive bladder cancer. Nat Clin Pract Urol 2:502-10 (2005) doi:10.1038/ncpuro0318
